Monoiodotyrosine
Xenopus laevis, Comparative Toxicogenomics Database, MeSH D007470

Effects on cell and tissue processes:
- [Iopanoic Acid affects thyroid hormone metabolic process] which affects the abundance of Monoiodotyrosine, in Thyroid Gland (PMID 35179606)
